Organism: Clostridium cellulolyticum H10
Source: RegPrecise 3
Regulator type: RNA regulatory element
Size: 2 genes in 2 operons
Method: comparative genomics reconstruction; positions are relative to the first gene's start codon

Regulated operons:
Operon aroA
  Element: TAAATGTGATGAATG... at -351 (score 103.6)
  aroA (Ccel_2071): 2-keto-3-deoxy-D-arabino-heptulosonate-7-phosphate synthase I beta (EC 2.5.1.54) # AroAI beta
Operon tyrS
  Element: TCAAACAGCTATGAT... at -275 (score 88.6)
  tyrS (Ccel_2081): Tyrosyl-tRNA synthetase (EC 6.1.1.1) ## cluster 1

Regulon: T-box(Tyr) regulon
Biological process: Amino acid metabolism
Effector: Tyr-tRNA
Regulator family: RF00230
Regulog: T-box(Tyr) - Clostridiaceae
